HNRNPA1L2 (Homo sapiens): relations recorded in Comparative Toxicogenomics Database

HNRNPA1L2 is affected by (-)-epigallocatechin 3-gallate [PMID 31195006]; 3',5'-cyclic UMP; all-trans-retinoic acid [PMID 33167477]; bisphenol A [PMID 25047013, 29275510, 33670352]; butanal [PMID 26079696]; cadmium atom [PMID 24376830]; copper(II) sulfate [PMID 19549813]; diallyl trisulfide [PMID 34995734]; doxorubicin [PMID 29803840]; paracetamol [PMID 26690555]; polycyclic arene [PMID 22579512]; sodium arsenite [PMID 34032870]; sunitinib [PMID 31533062].